MNXR120510: reaction in the MetaNetX namespace

Reaction: NAD(P) + dimeric rubrofusarin-9-hydroxyrubrofusarin = NAD(P)H + fuscofusarin
Not balanced or not checked.
Compounds:
- NAD(P) (MNXM137; metacycM:NAD-P-OR-NOP), C21H25N7O14P2*, charge -1, SMILES [*]O[C@@H]1[C@H](O)[C@@H](COP(=O)([O-])OP(=O)([O-])OC[C@H]2O[C@@H]([N+]3=CC=CC(C(N)=O)=C3)[C@H](O)[C@@H]2O)O[C@H]1N1C=NC2=C(N)N=CN=C21
- dimeric rubrofusarin-9-hydroxyrubrofusarin (MNXM164736; metacycM:CPD-18247), C30H22O11, charge 0, SMILES COC1=CC2=CC3=C(C(=O)C=C(C)O3)C(O)=C2C(O)=C1C1=C(O)C2=C(O)C3=C(C=C2C(O)=C1OC)OC(C)=CC3=O
- NAD(P)H (MNXM162231; metacycM:NADH-P-OR-NOP), C21H26N7O14P2*, charge -2, SMILES [*]O[C@@H]1[C@H](O)[C@@H](COP(=O)([O-])OP(=O)([O-])OC[C@H]2O[C@@H](N3C=CCC(C(N)=O)=C3)[C@H](O)[C@@H]2O)O[C@H]1N1C=NC2=C1N=CN=C2N
- fuscofusarin (MNXM164778; metacycM:CPD-18248), C30H20O11, charge 0, SMILES COC1=CC2=CC3=C(C(=O)C=C(C)O3)C(O)=C2C(O)=C1C1=C(OC)C(=O)C2=CC3=C(C(=O)C=C(C)O3)C(O)=C2C1=O
EC numbers: 1.1.1

The same reaction in each source database:
- MetaCyc RXN-16929: dimeric rubrofusarin-9-hydroxyrubrofusarin + NAD(P)+ = fuscofusarin + NAD(P)H + H+
- ModelSEED rxn48561: NAD-P-OR-NOP + dimeric rubrofusarin-9-hydroxyrubrofusarin = 2 H+ + NADH-P-OR-NOP + fuscofusarin
